# RODRIGUEZ_35S-MIR396B-PLANT/WT_UP

Organism: Arabidopsis thaliana
Source: PlantGSEA

Up-regulated expression levels of mitosis-specific genes in 35S:miR396b plants compared to that in wild type (TableS5 PubmedID:20023165)

Genes (12):
- AT4G28230 (uncharacterized protein)
- AT2G38160 (uncharacterized protein)
- MAP65-4 (microtubule-associated protein 65-4)
- AT5G60930 (P-loop containing nucleoside triphosphate hydrolases superfamily protein)
- AT2G47500 (P-loop nucleoside triphosphate hydrolases superfamily protein with CH (Calponin Homology) domain-containing protein)
- ATK5 (kinesin 5)
- 3xHMG-box1 (HMG (high mobility group) box protein)
- AT1G72250 (Di-glucose binding protein with Kinesin motor domain-containing protein)
- CYCB3;1 (cyclin b3;1)
- AT1G75920 (GDSL-like Lipase/Acylhydrolase superfamily protein)
- AT5G33300 (chromosome-associated kinesin-like protein)
- AT3G03130 (lisH domain-like protein)

Collection: Literature
